Type: chemical
Organism: Homo sapiens

Targets:
[this chemical] down-regulates the activity of ADRB1 by chemical inhibition. PMID 10079020

Regulator: practolol
Identifier: CHEBI:258351